4,4'-disulfanediyldibutanoate degradation

Organisms with evidence: Rhodococcus erythropolis
Source: MetaCyc
The source copy stores no step order; order and directions below are inferred from shared metabolites.

Identifier: PWY-7898
Synonyms: 4,4'-disulfanediyldibutanoate degradation,4,4'-dithiodibutanoate degradation,4,4'-disulfanyldibutanoic acid degradation,4,4'-dithiodibutyrate degradation,4,4'-disulfanyldibutanoate degradation
Pathway class: Sulfur Compound Metabolism
Expected taxonomic range: Bacteria

Steps:
1. 4,4'-disulfanediyldibutanoate + NADH + H+ => 2 4-sulfanylbutanoate + NAD+ (EC 1.8.1.20; RXN-15367)
   enzyme: 4,4'-dithiodibutanoate disulfide reductase [Rhodococcus erythropolis], encoded by Nox (RERY_03780); cofactors: FMN
2. 4-sulfanylbutanoate + oxygen => 4-oxo-4-sulfanylbutanoate + H2O (EC 1.13.12.-; RXN-15368)
   no enzyme is linked to this step in the database
3. 4-oxo-4-sulfanylbutanoate + H2O => succinate + hydrogen sulfide + H+ (EC 3.13.1.-; RXN-15369)
   no enzyme is linked to this step in the database

Genes (1): Nox
